# KANSL1
Type: protein
Organism: Homo sapiens
Identifier: Q7Z3B3
Protein name: KAT8 regulatory NSL complex subunit 1

Targets:
KANSL1 up-regulates Chromosome_segregation (phenotype) (indirect). PMID 26243146
KANSL1 up-regulates Microtubule_polimerization (phenotype) (indirect). PMID 26243146
KANSL1 is a component of NSL histone acetyltransferase (complex). PMID 20018852